MNXR187879: isoleucine--tRNA ligase

Reaction: diphosphate (MNXM11) + AMP (MNXM728294) = ATP (MNXM3) + L-isoleucine (MNXM728337) + a tRNAIle (MNXM90879)
Not balanced or not checked.
EC numbers: 6.1.1.5 (isoleucine--tRNA ligase)

The same reaction in each source database:
- ModelSEED rxn48235: ATP + L-Isoleucine + ILE-tRNAs = PPi + AMP
